MNXR130918: chymase

Reaction: angiotensin I (MNXM10710) + H2O (WATER) = His-Leu-Val-IIe (MNXM167916) + angiotensin II (MNXM3036)
Not balanced or not checked.
Compounds:
- angiotensin I (MNXM10710; chebi:147350), C62H89N17O14, charge 0, SMILES CC[C@H](C)[C@H](NC(=O)[C@H](CC1=CC=C(O)C=C1)NC(=O)[C@@H](NC(=O)[C@H](CCCNC(N)=[NH2+])NC(=O)[C@@H]([NH3+])CC(=O)[O-])C(C)C)C(=O)N[C@@H](CC1=CN=CN1)C(=O)N1CCC[C@H]1C(=O)N[C@@H](CC1=CC=CC=C1)C(=O)N[C@@H](CC1=CNC=N1)C(=O)N[C@@H](CC(C)C)C(=O)[O-]
- H2O (WATER; mnx:WATER), H2O, charge 0, SMILES [H]O[H]
- His-Leu-Val-IIe (MNXM167916; sabiorkM:27187)
- angiotensin II (MNXM3036; chebi:58506), C50H71N13O12, charge 0, SMILES CC[C@H](C)[C@H](NC(=O)[C@H](CC1=CC=C(O)C=C1)NC(=O)[C@@H](NC(=O)[C@H](CCCNC(N)=[NH2+])NC(=O)[C@@H]([NH3+])CC(=O)[O-])C(C)C)C(=O)N[C@@H](CC1=CN=CN1)C(=O)N1CCC[C@H]1C(=O)N[C@@H](CC1=CC=CC=C1)C(=O)[O-]
EC numbers: 3.4.21.39 (chymase)

The same reaction in each source database:
- SABIO-RK 11923: H2O + Angiotensin I = Angiotensin II + His-Leu-Val-IIe
